MNXR168509: reaction in the MetaNetX namespace

Reaction: 1-heptadecanoyl-sn-glycero-3-phosphate (MNXM1103745) + hexadecanoyl-CoA (MNXM1106160) = 1-heptadecanoyl-2-hexadecanoyl-sn-glycero-3-phosphate (MNXM66535) + CoA (MNXM727276)
Mass and charge balanced.
Compounds:
- 1-heptadecanoyl-sn-glycero-3-phosphate (MNXM1103745; chebi:74554), C20H39O7P, charge -2, SMILES CCCCCCCCCCCCCCCCC(=O)OC[C@@H](O)COP(=O)([O-])[O-]
- hexadecanoyl-CoA (MNXM1106160; chebi:57379), C37H62N7O17P3S, charge -4, SMILES CCCCCCCCCCCCCCCC(=O)SCCNC(=O)CCNC(=O)[C@H](O)C(C)(C)COP(=O)([O-])OP(=O)([O-])OC[C@H]1O[C@@H](N2C=NC3=C2N=CN=C3N)[C@H](O)[C@@H]1OP(=O)([O-])[O-]
- 1-heptadecanoyl-2-hexadecanoyl-sn-glycero-3-phosphate (MNXM66535; chebi:84430), C36H69O8P, charge -2, SMILES CCCCCCCCCCCCCCCCC(=O)OC[C@H](COP(=O)([O-])[O-])OC(=O)CCCCCCCCCCCCCCC
- CoA (MNXM727276; chebi:57287), C21H32N7O16P3S, charge -4, SMILES CC(C)(COP(=O)([O-])OP(=O)([O-])OC[C@H]1O[C@@H](N2C=NC3=C2N=CN=C3N)[C@H](O)[C@@H]1OP(=O)([O-])[O-])[C@@H](O)C(=O)NCCC(=O)NCCS

The same reaction in each source database:
- Rhea 44396: 1-heptadecanoyl-sn-glycero-3-phosphate + hexadecanoyl-CoA = 1-heptadecanoyl-2-hexadecanoyl-sn-glycero-3-phosphate + CoA
